Organism: Mus musculus

Ligands in cell-cell communication lists:
Fst (Follistatin): listed by OmniPath ligrecextra; stimulation
Inhba (Inhibin beta A chain): listed by OmniPath ligrecextra; inhibition
Inhbb (Inhibin beta B chain): listed by OmniPath ligrecextra; inhibition
Inhbc (Inhibin beta C chain): listed by OmniPath ligrecextra; inhibition
Inhbe (Inhibin beta E chain): listed by OmniPath ligrecextra; inhibition
Lefty1 (Left-right determination factor 1): listed by OmniPath ligrecextra; inhibition
Lefty2 (Left-right determination factor 2): listed by OmniPath ligrecextra; inhibition

Receptor: Gdf3
Protein name: Growth/differentiation factor 3